SynGO synapse annotation of Dnm3
Organism: Rattus norvegicus
Type: Gene Ontology causal activity model
Rationale: Fig.2: "Dynamin-3 Concentrates in Dendritic Spines and Correlates with the Presence of an Endocytic Zone" Fig.3: "Dynamin-3 Localizes to Spine Membrane Domains Lateral to the PSD". Experimental description: - "Hippocampal neuron cultures were prepared from E18 rat embryos ..." - Overexpressed Dynamin-3; DNM3 is of rat species: "PSD-95-GFP was provided by David Bredt. EGFP tagged dynamin-1aa (Homo sapiens), dynamin-2ab (Rattus norvegicus) and dynamin-3aaa (Rattus norvegicus) were gifts from Mark McNiven"

Annotated activities:
1. activity of Dnm3 [PMID 17880892]
   occurs in: postsynaptic endocytic zone membrane (part of glutamatergic synapse (part of hippocampal formation)) [PMID 17880892]

Gene products: Dnm3